Limonene
Manduca sexta, Comparative Toxicogenomics Database, MeSH D000077222

Limonene binds to protein:
- GOBP2 (PMID 9219366)

Interactions in context:
- Limonene inhibits the reaction [6,11-hexadecadienyl diazoacetate analog binds to GOBP2 protein] (PMID 9219366)
